ATF7IP: innate immunity interactions
Curated in InnateDB. Organism: Homo sapiens.

Aire interacts with ATF7IP (physical association). coimmunoprecipitation, epithelial cell, embryonic kidney cell line, PMID 24464130